Vps13b mouse PMID:37573958
GO-CAM causal activity model. Organism: Mus musculus.

Activities:
1. activity of Vps13b [mutant phenotype: PMID 37573958]
   occurs in: primary motor cortex [PMID 37573958]
   is causally upstream of or within brain development [mutant phenotype: PMID 37573958]

2. activity of Vps13b [direct assay: PMID 37573958]
   occurs in: cerebellum [PMID 37573958]

3. activity of Vps13b [direct assay: PMID 37573958]
   occurs in: cerebral cortex [PMID 37573958]

4. activity of Vps13b [direct assay: PMID 37573958]
   occurs in: hippocampus [PMID 37573958]

5. activity of Vps13b [mutant phenotype: PMID 37573958]
   is causally upstream of or within head morphogenesis [mutant phenotype: PMID 37573958]

6. activity of Vps13b [mutant phenotype: PMID 37573958]
   is causally upstream of or within muscle organ development [mutant phenotype: PMID 37573958]

7. activity of Vps13b [mutant phenotype: PMID 37573958]
   is causally upstream of or within multicellular organism growth [mutant phenotype: PMID 37573958]

8. activity of Vps13b [mutant phenotype: PMID 37573958]
   is causally upstream of or within memory [mutant phenotype: PMID 37573958]

9. activity of Vps13b [mutant phenotype: PMID 37573958]
   is causally upstream of or within social behavior [mutant phenotype: PMID 37573958]

10. activity of Vps13b [mutant phenotype: PMID 37573958]
   is causally upstream of or within dentate gyrus development [mutant phenotype: PMID 37573958]

Gene products: Vps13b